Automatic matches of the figure's words to Homo sapiens gene names (unchecked): CD36, FAT1, DECR1, ELDR, MCAT, NDUFAB1, CPAT1, HSD17B8

Caption: Fatty acid synthesis and degradation in E.coli. Green arrow indicates gene that code for particular protein or enzyme required for the reaction. Red Cross indicate blocking particular pathway for inhibit fatty acid degradation
Paper: A comprehensive review on oleaginous bacteria: an alternative source for biodiesel production. Deepali Koreti, et al. Bioresour Bioprocess. 2022 Dec;9(1):47. PMC10992283, F3
Pathway figure: Comprehensive review on oleaginous bacteria: an alternative source for biodiesel production
